Reaction: PA(16:0/18:1(11Z)) + a soluble [acyl-carrier protein] = 2 H(+) + a cis-vaccenoyl-[acp] + 1-hexadecanoyl-sn-glycero-3-phosphate
Mass and charge balanced.
Compounds:
- PA(16:0/18:1(11Z)) (MNXM1364307; chebi:89530), C37H71O8P, charge 0, SMILES CCCCCC/C=C\CCCCCCCCCC(=O)O[C@H](COC(=O)CCCCCCCCCCCCCCC)COP(=O)(O)O
- a soluble [acyl-carrier protein] (MNXM740695; metacycM:ACP), C14H25N3O8PS*2, charge -1, SMILES [*]N[C@@H](COP(=O)([O-])OCC(C)(C)[C@@H](O)C(=O)NCCC(=O)NCCS)C([*])=O
- H(+) (MNXM1; mnx:PROTON), H, charge 1, SMILES [H+]
- a cis-vaccenoyl-[acp] (MNXM726717; metacycM:Cis-vaccenoyl-ACPs), C32H57N3O9PS*2, charge -1, SMILES [*]N[C@@H](COP(=O)([O-])OCC(C)(C)[C@@H](O)C(=O)NCCC(=O)NCCSC(=O)CCCCCCCCC/C=C\CCCCCC)C([*])=O
- 1-hexadecanoyl-sn-glycero-3-phosphate (MNXM732965; chebi:57518), C19H37O7P, charge -2, SMILES CCCCCCCCCCCCCCCC(=O)OC[C@@H](O)COP(=O)([O-])[O-]

The same reaction in each source database:
- MetaCyc: a cis-vaccenoyl-[acp] + 1-palmitoyl-sn-glycerol 3-phosphate => 1-palmitoyl-2-cis-vaccenoyl phosphatidate + a soluble [acyl-carrier protein]

Names: 1-acylglycerol-3-phosphate O-acyltransferase
EC numbers: 2.3.1.51 (1-acylglycerol-3-phosphate O-acyltransferase)
Source identifiers: MetaCyc RXN-17014
MetaNetX MNXR120580
